MNXR134617: Abietadienal:NAD+ oxidoreductase

Reaction: abieta-7,13-dien-18-al = abieta-7,13-dien-18-oate
Not balanced or not checked.
EC numbers: 1.2.1.74 (abieta-7,13-dien-18-al dehydrogenase)

The same reaction in each source database:
- ModelSEED rxn04230 (Abietadienal:NAD+ oxidoreductase; R06357; abietadienal dehydrogenase; abietadienal:NAD+ oxidoreductase): Abietal = Abietate
